Curated chemical-gene interactions, Comparative Toxicogenomics Database
Organism: Homo sapiens

The compound results in increased expression of protein:
- F2, F7 (PMID 8950781)

The compound results in decreased expression of protein:
- PROS1, THBD (PMID 8950781)

Compound: norgestimate, ethinyl estradiol drug combination (MeSH C109079)
